Kynurenine/alpha-aminoadipate aminotransferase, mitochondrial (gene AADAT, UniProt Q5E9N4, BMDBP00239)

Organism: Bos taurus
Type: enzyme
EC: 2.6.1.39, 2.6.1.4, 2.6.1.63, 2.6.1.7, 2.6.1.73
General function: Transcription
Specific function: Transaminase with broad substrate specificity. Has transaminase activity towards aminoadipate, kynurenine, methionine and glutamate. Shows activity also towards tryptophan, aspartate and hydroxykynurenine. Accepts a variety of oxo-acids as amino-group acceptors, with a preference for 2-oxoglutarate, 2-oxocaproic acid, phenylpyruvate and alpha-oxo-gamma-methiol butyric acid. Can also use glyoxylate as amino-group acceptor (in vitro) (By similarity).

Reactions
Aminoadipic acid + Oxoglutaric acid <=> Oxoadipic acid + L-Glutamic acid
L-Kynurenine + Oxoglutaric acid => 4-(2-Aminophenyl)-2,4-dioxobutanoic acid + L-Glutamic acid
L-3-Hydroxykynurenine + Oxoglutaric acid => 4-(2-Amino-3-hydroxyphenyl)-2,4-dioxobutanoic acid + L-Glutamic acid

Associated metabolites
L-Glutamic acid; Oxoglutaric acid; Oxoadipic acid; L-Kynurenine; Pyridoxal 5'-phosphate

Pathways
Amino-acid degradation; Glutaryl-CoA from L-lysine: step 4/6; L-lysine degradation via saccharopine pathway